MNXR161634: Phospholipid: diacylglycerol acyltransferase (14:0/20:5(5Z,8Z,11Z,14Z,17Z)/20:5(5Z,8Z,11Z,14Z,17Z))

Reaction: 1,2-Diacyl-sn-glycerol(14:0/20:5(5Z,8Z,11Z,14Z,17Z)) (MNXM1091508) + Phosphatidylcholine(22:6(4Z,7Z,10Z,13Z,16Z,19Z)/20:5(5Z,8Z,11Z,14Z,17Z)) (MNXM1093821) = 1-22:6(4Z,7Z,10Z,13Z,16Z,19Z)-2-lysophosphatidylcholine (MNXM1091655) + Triacylglycerol (14:0/20:5(5Z,8Z,11Z,14Z,17Z)/20:5(5Z,8Z,11Z,14Z,17Z)) (MNXM1094169)
Not balanced or not checked.
Compounds:
- 1,2-Diacyl-sn-glycerol(14:0/20:5(5Z,8Z,11Z,14Z,17Z)) (MNXM1091508; biggM:12dgr140205n3)
- Phosphatidylcholine(22:6(4Z,7Z,10Z,13Z,16Z,19Z)/20:5(5Z,8Z,11Z,14Z,17Z)) (MNXM1093821; biggM:pc226n3205n3)
- 1-22:6(4Z,7Z,10Z,13Z,16Z,19Z)-2-lysophosphatidylcholine (MNXM1091655; biggM:1agpc226)
- Triacylglycerol (14:0/20:5(5Z,8Z,11Z,14Z,17Z)/20:5(5Z,8Z,11Z,14Z,17Z)) (MNXM1094169; biggM:tag140205n3205n3)

The same reaction in each source database:
- BiGG PLDAGAT_MYRS_EPA_EPA_PC_7_c (Phospholipid: diacylglycerol acyltransferase (14:0/20:5(5Z,8Z,11Z,14Z,17Z)/20:5(5Z,8Z,11Z,14Z,17Z))): 1-22:6(4Z,7Z,10Z,13Z,16Z,19Z)-2-lysophosphatidylcholine + Triacylglycerol (14:0/20:5(5Z,8Z,11Z,14Z,17Z)/20:5(5Z,8Z,11Z,14Z,17Z)) = 1,2-Diacyl-sn-glycerol(14:0/20:5(5Z,8Z,11Z,14Z,17Z)) + Phosphatidylcholine(22:6(4Z,7Z,10Z,13Z,16Z,19Z)/20:5(5Z,8Z,11Z,14Z,17Z))
